Reaction: PMF [side 1] + L-cysteine [side 1] = PMF [side 2] + L-cysteine [side 2]
Mass and charge balanced. Transport between compartments.
Compounds:
- PMF (MNXM01; mnx:PMF), H, charge 1, SMILES [H+]
- L-cysteine (MNXM738068; chebi:35235), C3H7NO2S, charge 0, SMILES [NH3+][C@@H](CS)C(=O)[O-]

The same reaction in each source database:
- BiGG: L-Cysteine [cytosol] + H+ [cytosol] = L-Cysteine [extracellular] + H+ [extracellular]
- BiGG: L-Cysteine [cytosol] + H+ [cytosol] = L-Cysteine [chloroplast] + H+ [chloroplast]
- BiGG: L-Cysteine [cytosol] + H+ [cytosol] = H+ [mitochondrion] + L-Cysteine [mitochondrion]
- MetaCyc: 2 L-cysteine [outside] + 2 H+ [outside] <=> 2 L-cysteine [inside] + 2 H+ [inside]
- ModelSEED: H+ [outside] + L-Cysteine [outside] = H+ [inside] + L-Cysteine [inside]
- ModelSEED: 2 H+ [outside] + 2 L-Cysteine [outside] = 2 H+ [inside] + 2 L-Cysteine [inside]
- VMH: h [extracellular] + L-cysteine [extracellular] => h [cytosol] + L-cysteine [cytosol]
- VMH: h [periplasm] + L-cysteine [periplasm] => h [cytosol] + L-cysteine [cytosol]

Names: L cysteine reversible transport via proton symport; Amino acid transporter (Cys-L), chloroplast; Amino acid transporter (Cys-L), mitochondrial; Cotransport of L-cysteine and H+; TRANS-RXNBWI-115637.ce.maizeexp.CYS_CYS; L-cysteine reversible transport via proton symport

Source identifiers: BiGG CYSt2r, BiGG CYSt_h, BiGG CYSt_m, MetaCyc RXN-14647, ModelSEED rxn09690, ModelSEED rxn47074, VMH CYSt2r, VMH CYSt2rpp
MetaNetX MNXR151242
